Relations of Homo sapiens MIR138-1 in Comparative Toxicogenomics Database, through Pathway Commons
Gene-to-gene relations here were derived automatically, often by joining two papers through a shared chemical. They need not mean that one gene acts on the other.

MIR138-1 changes the state of AKT1 [PMID 26084420]; GSK3B [PMID 26084420]; PDPK1 [PMID 26084420].
MIR138-1 controls expression of H2AX.
MIR138-1 has its expression controlled by CYP2A13 [PMID 26084420].
MIR138-1 is affected by Silver [PMID 24974767]; aflatoxin B1 [PMID 26084420]; benzo[a]pyrene [PMID 30157460]; benzo[e]pyrene [PMID 30157460]; cadmium atom [PMID 24376830]; methapyrilene [PMID 30157460]; paracetamol [PMID 25092309]; sodium arsenite [PMID 32844245].